senecionine N-oxygenase
KEGG ortholog K13608
Symbol: SNO
EC: 1.14.13.101

Reactions catalysed
* Senecionine + NADPH + H+ + Oxygen <=> Senecionine N-oxide + NADP+ + H2O (R07373)

Pathways
* Tropane, piperidine and pyridine alkaloid biosynthesis (map00960)
* Biosynthesis of secondary metabolites (map01110)

Functional classification
* Enzymes > 1. Oxidoreductases > 1.14  Acting on paired donors, with incorporation or reduction of molecular oxygen > 1.14.13  With NADH or NADPH as one donor, and incorporation of one atom of oxygen into the other donor > 1.14.13.101  senecionine N-oxygenase

Cross-references
* GO: 0033784

References
* Naumann C et al. Evolutionary recruitment of a flavin-dependent monooxygenase for the detoxification of host plant-acquired pyrrolizidine alkaloids in the alkaloid-defended arctiid moth Tyria jacobaeae. Proc Natl Acad Sci U S A 99:6085-90 (2002) doi:10.1073/pnas.082674499
